MNXR172564: reaction in the MetaNetX namespace

Reaction: NADH + 4-methylcyclohexanone + H(+) = 4-methylcyclohexan-1-ol + NAD(+)
Mass and charge balanced.
Compounds:
- NADH (MNXM10; chebi:57945), C21H27N7O14P2, charge -2, SMILES NC(=O)C1=CN([C@@H]2O[C@H](COP(=O)([O-])OP(=O)([O-])OC[C@H]3O[C@@H](N4C=NC5=C4N=CN=C5N)[C@H](O)[C@@H]3O)[C@@H](O)[C@H]2O)C=CC1
- 4-methylcyclohexanone (MNXM117993; chebi:195392), C7H12O, charge 0, SMILES CC1CCC(=O)CC1
- H(+) (MNXM1; mnx:PROTON), H, charge 1, SMILES [H+]
- 4-methylcyclohexan-1-ol (MNXM819724; chebi:232315), C7H14O, charge 0, SMILES CC1CCC(O)CC1
- NAD(+) (MNXM8; chebi:57540), C21H26N7O14P2, charge -1, SMILES NC(=O)C1=CC=C[N+]([C@@H]2O[C@H](COP(=O)([O-])OP(=O)([O-])OC[C@H]3O[C@@H](N4C=NC5=C4N=CN=C5N)[C@H](O)[C@@H]3O)[C@@H](O)[C@H]2O)=C1
EC numbers: 1.1.1

The same reaction in each source database:
- SABIO-RK 14732: NADH + H+ + 4-Methylcyclohexanone = NAD+ + 4-Methylcyclohexanol
